A KEGG module

Reaction steps:
1. L-Tryptophan => 5-Bromo-L-tryptophan. L-Tryptophan + NADPH + Bromide + Oxygen + H+ <=> 5-Bromo-L-tryptophan + NADP+ + 2 H2O (R13631, EC 1.14.19.82); catalysed by tryptophan 5-brominase (NADPH) (aetF, K28723).
2. 5-Bromo-L-tryptophan => 5,7-Dibromo-L-tryptophan. 5-Bromo-L-tryptophan + NADPH + Bromide + Oxygen + H+ <=> 5,7-Dibromo-L-tryptophan + NADP+ + 2 H2O (R13744); catalysed by tryptophan 5-brominase (NADPH) (aetF, K28723).
3. 5,7-Dibromo-L-tryptophan => 5,7-Dibromoindole-3-carbonitrile. 5,7-Dibromo-L-tryptophan + Oxygen <=> 5,7-Dibromoindole-3-carbonitrile + Glycolate + H2O (R13747); catalysed by 5,7-dibromoindole-3-carbonitrile synthase (aetD, K29228).
4. From the product of step 1: 5-Bromo-L-tryptophan => 5-Bromoindole. 5-Bromo-L-tryptophan + H2O <=> 5-Bromoindole + Pyruvate + Ammonia (R13745, EC 4.1.99.-); catalysed by 5-bromo-tryptophanase (aetE, K29229).
5. 5-Bromoindole => 2,3,5-Tribromoindole. 5-Bromoindole + 2 Bromide + 2 FADH2 + 2 Oxygen + 2 H+ <=> 2,3,5-Tribromoindole + 2 FAD + 4 H2O (R13746, EC 1.14.19.-); catalysed by 5-bromoindole 2,3-dibrominase (aetA, K29230).
6. 5,7-Dibromoindole-3-carbonitrile + 2,3,5-Tribromoindole => Aetokthonotoxin. 5,7-Dibromoindole-3-carbonitrile + 2,3,5-Tribromoindole <=> Aetokthonotoxin (R13748); catalysed by aetokthonotoxin synthase (aetB, K29231).

Required orthologs, block by block:
1. tryptophan 5-brominase (NADPH) (aetF, K28723)
2. 5,7-dibromoindole-3-carbonitrile synthase (aetD, K29228)
3. 5-bromo-tryptophanase (aetE, K29229)
4. 5-bromoindole 2,3-dibrominase (aetA, K29230)
5. aetokthonotoxin synthase (aetB, K29231)

Logical definition:
K28723 K29228 K29229 K29230 K29231

Organisms with the complete set:
* 1 genomes: Bacteria 1
* Including Aetokthonos hydrillicola Thurmond2011 Thurmond2011

The module described above: Aetokthonotoxin biosynthesis, tryptophan => aetokthonotoxin
KEGG module M01073
Class: Pathway modules > Biosynthesis of other secondary metabolites > Biosynthesis of other bacterial compounds

Pathways:
* Biosynthesis of various other secondary metabolites (map00997)
* Metabolic pathways (map01100)
* Biosynthesis of secondary metabolites (map01110)

References:
* Adak S et al. From Tryptophan to Toxin: Nature's Convergent Biosynthetic Strategy to Aetokthonotoxin. J Am Chem Soc 144:2861-2866 (2022) doi:10.1021/jacs.1c12778
